Relations of Homo sapiens H4C1 in PhosphoSitePlus, through Pathway Commons

H4C1 has its phosphorylation controlled by PAK2 [PMID 16674116, 16807684, 17494752, 18212344, 18669648, 19690332 and 35 more]; TNK2 [PMID 17360941, 18083107, 19764811, 20068231, 20164059, 20833797 and 16 more]; TRPM6 [PMID 17644761, 28784805, 30270107].